# FCN2
Organism: Homo sapiens

Complexes listed under this subunit:
1. FCN2 x6 [PDB; PDB:2j0h, PDB:2j0y, PDB:2j3u, PDB:2j3g, PDB:2j2p, PDB:2j3o, PDB:2j3f, PDB:4r9j]
2. FCN2-MASP2 lectin-protease complex: MASP2 x2, FCN2 [ComplexPortal, KEGG-MEDICUS; PMID 10679061, 17215869, 26489954, 17938215, 14755292, 25447524; PDB:2j0h, PDB:2j0y, PDB:2j3u, PDB:2j3g, PDB:2j2p, PDB:2j3o, PDB:4r9j, PDB:2j3f]
3. FCN2-MASP1 lectin-protease complex: MASP1 x2, FCN2 [ComplexPortal, KEGG-MEDICUS; PMID 10679061, 17215869, 26489954, 17938215, 14755292, 25447524; PDB:3gov, PDB:2j0h, PDB:2j0y, PDB:2j3u, PDB:2j3g, PDB:2j2p, PDB:2j3o, PDB:4aqb]